Automatic matches of the figure's words to Homo sapiens gene names (unchecked): TNF, TNFSF11, DKK1, TNFRSF11A

Caption: Effects of TNF on bone metabolism in rheumatoid arthritis. (A) TNF directly promotes osteoclast differentiation; (B) TNF stimulates RANKL production by osteoblasts, fibroblasts and T cells, thus enhancing osteoclast proliferation; (C) TNF stimulates DKK-1 production by synovial fibroblasts, thus inhibiting osteoblast proliferation. DKK-1, Dickkopf WNT Signaling Pathway Inhibitor 1; RANKL, receptor activator of the NFkappaB ligand; TNF, tumour necrosis factor.
Paper: Bone and TNF in rheumatoid arthritis: clinical implications. Maria Manara, et al. RMD Open. 2015;1(Suppl 1):e000065. PMC4632149, Figure 1
Pathway figure: Effects of TNF on bone metabolism in rheumatoid arthritis
